Pathway figure: Switch-on and switch-off of canonical and noncanonical Wnt signal pathway
Paper: Perspectives on Wnt Signal Pathway in the Pathogenesis and Therapeutics of Chronic Obstructive Pulmonary Disease. Jiao Qu, et al. J Pharmacol Exp Ther. 2019 Jun;369(3):473-480. PMC6538889, F1
Text mining of the figure suggests these Homo sapiens genes: LRP6, LRP5, APC, CTNNB1, RAC1, JUN

Caption: Switch-on and switch-off of canonical and noncanonical Wnt signal pathway. During canonical Wnt pathway, in the absence of Wnt ligand, β-catenin is phosphorylated and degraded by a destruction complex that includes the scaffold proteins Axin and adenomatous polyposis (APC), the Ser/Thr kinases casein kinase 1 and glycogen synthase kinase 3 (GSK3). Upon Wnt activation, β-catenin translocates to the nucleus and then associates with TCF/LEF family transcription factors to activate target gene expression. The two noncanonical pathways are Wnt/calcium and PCP pathways. For Wnt/calcium pathway, Wnt stimulates calcium release, activating PLC and subsequent the transcription factor NFAT. The Wnt/PCP pathway is mediated by the activation of JNK. Dsh/Dvl: dishevelled; PLC: phospholipase C; IP3: inositol 1,4,5-triphosphate-3; DAG: diacylglycerol; NFAT: nuclear factor of activated T cells.
